Reaction: 1,2-Diacyl-sn-glycerol (1,2-di-(11Z)-octadecenoyl, 18:1(11Z)/18:1(11Z)) + octadecanoate = Triacylglycerol (18:1(11Z)/18:1(11Z)/18:0) + H2O
Not balanced or not checked.
Compounds:
- 1,2-Diacyl-sn-glycerol (1,2-di-(11Z)-octadecenoyl, 18:1(11Z)/18:1(11Z)) (MNXM145577; biggM:12dgr18111Z18111Z)
- octadecanoate (MNXM236; chebi:25629), C18H35O2, charge -1, SMILES CCCCCCCCCCCCCCCCCC(=O)[O-]
- Triacylglycerol (18:1(11Z)/18:1(11Z)/18:0) (MNXM728141; seedM:cpd30582)
- H2O (WATER; mnx:WATER), H2O, charge 0, SMILES [H]O[H]

The same reaction in each source database:
- ModelSEED: H2O + Triacylglycerol (18:1(11Z)/18:1(11Z)/18:0) = H+ + ocdca + 1,2-Diacyl-sn-glycerol (1,2-di-(11Z)-octadecenoyl, 18:1(11Z)/18:1(11Z))

Names: triacylglycerol acylhydrolase (18:1(11Z)/18:1(11Z)/18:0); R_TAGAH18111Z18111Z180

Source identifiers: ModelSEED rxn35112
MetaNetX MNXR180847
